Reaction: 4-Hydroxybutanoate <-> 4-Hydroxybutanoate (SABIO-RK)

Mus musculus: enzyme, Slc16a1 (P53986). Source: The kinetics, substrate and inhibitor specificity of the lactate transporter of Ehrlich-Lettre tumour cells studied with the intracellular pH indicator BCECF (PMID 7818477).
  4-Hydroxybutanoate => 4-Hydroxybutanoate; tissue Ehrlich ascites tumor cell; pH 7.4, 25 °C; concentration(4-Hydroxybutanoate) 0.0005 to 0.01 M, rate const. 0.001833 ± 8.333e-05 s^-1, Km(4-Hydroxybutanoate) 0.0077 ± 0.00076 M, Vmax 0.0004133 ± 2.433e-05 M s^-1
Rattus norvegicus: enzyme, Slc16a1 (P53987). Source: The kinetics, substrate, and inhibitor specificity of the monocarboxylate (lactate) transporter of rat liver cells determined using the fluorescent intracellular pH indicator, 2',7'-bis(carboxyethyl)-5(6)-carboxyfluorescein (PMID 8557697).
  4-Hydroxybutanoate => 4-Hydroxybutanoate; tissue hepatocyte; pH 7.4, 25 °C; Km(4-Hydroxybutanoate) 0.0123 ± 0.00168 M, Vmax 0.000435 ± 5.167e-05 M s^-1